RHEA:82067: L-cysteinyl-tRNA(Cys) + acetyl-CoA = N-acetyl-L-cysteinyl-tRNA(Cys) + CoA + H(+)

Left side:
- L-cysteinyl-tRNA(Cys): GENERIC:9679; reactive part 3'-(L-cysteinyl)adenylyl group (CHEBI:78517)
- acetyl-CoA [acetyl-CoA(4−)]: CHEBI:57288; formula C23H34N7O17P3S, charge -4; SMILES CC(=O)SCCNC(=O)CCNC(=O)[C@H](O)C(C)(C)COP(=O)([O-])OP(=O)([O-])OC[C@H]1O[C@@H](n2cnc3c(N)ncnc32)[C@H](O)[C@@H]1OP(=O)([O-])[O-]
Right side:
- N-acetyl-L-cysteinyl-tRNA(Cys): GENERIC:19804; reactive part 3'-(N-acetyl-L-cysteinyl)adenylyl residue (CHEBI:232069)
- CoA [coenzyme A(4−)]: CHEBI:57287; formula C21H32N7O16P3S, charge -4; SMILES CC(C)(COP(=O)([O-])OP(=O)([O-])OC[C@H]1O[C@@H](n2cnc3c(N)ncnc32)[C@H](O)[C@@H]1OP(=O)([O-])[O-])[C@@H](O)C(=O)NCCC(=O)NCCS
- H(+) [hydron]: CHEBI:15378; formula H, charge 1; SMILES [H+]
Reaction SMILES (left to right): *P(=O)([O-])OC[C@H]1O[C@@H](N2C=NC3=C2N=CN=C3N)[C@H](O)[C@@H]1OC(=O)[C@@H]([NH3+])CS.CC(=O)SCCNC(=O)CCNC(=O)[C@H](O)C(C)(C)COP(=O)([O-])OP(=O)([O-])OC[C@H]1O[C@@H](N2C=NC3=C2N=CN=C3N)[C@H](O)[C@@H]1OP(=O)([O-])[O-]>>*P(=O)([O-])OC[C@H]1O[C@@H](N2C=NC3=C2N=CN=C3N)[C@H](O)[C@@H]1OC(=O)[C@H](CS)NC(C)=O.CC(C)(COP(=O)([O-])OP(=O)([O-])OC[C@H]1O[C@@H](N2C=NC3=C2N=CN=C3N)[C@H](O)[C@@H]1OP(=O)([O-])[O-])[C@@H](O)C(=O)NCCC(=O)NCCS.[H+]
Status: approved, chemically balanced.
Specific form of: L-alpha-aminoacyl-tRNA + acetyl-CoA = N-acetyl-L-alpha-aminoacyl-tRNA + CoA + H(+) (RHEA:82059)

Literature: PMID:29777131
